Pathway figure: Calcium sensing receptor (CaSR)-nuclear PTHRP pathway
Paper: Recent Advances in Comprehending the Signaling Pathways Involved in the Progression of Breast Cancer. Andrea Nicolini, et al. Int J Mol Sci. 2017 Nov;18(11):2321. PMC5713290, Figure 1
Automatic matches of the figure's words to Homo sapiens gene names (unchecked): AIFM1, PTHLH, CASR

Caption: Calcium sensing receptor (CaSR)-nuclear PTHRP pathway. CaSR activation through cAMP levels increases PTHRP production. The increased PTHRP at nuclear level decreases the expression of cell cycle inhibitor p27kip1 and inhibits accumulation of apoptosis activator AIF (apoptosis inducing factor). Therefore, proliferation and cell survival are promoted (also see text).
